Olfr344 (MGI:MGI:3030178)
GO-CAM causal activity model. Organism: Mus musculus.

Annotated activities:
- Or1j15 acts causally upstream of or within G protein-coupled receptor signaling pathway [sequence alignment: PMID 14611657]
- Or1j15 acts causally upstream of or within sensory perception of smell [sequence alignment: PMID 14611657]
- Or1j15 has olfactory receptor activity [sequence alignment: PMID 14611657]
Other statements:
- Or1j15 (located in membrane) [sequence alignment: PMID 14611657]